Organism: Acidovorax ebreus (strain TPSY) (Diaphorobacter sp. (strain TPSY))

Member: Bifunctional protein FolD, gene folD (Dtpsy_1654), UniProt B9MIU6, EC 1.5.1.5, 3.5.4.9
  (6R)-5,10-methylene-5,6,7,8-tetrahydrofolate + NADP(+) = (6R)-5,10-methenyltetrahydrofolate + NADPH [RHEA:22812]
  (6R)-5,10-methenyltetrahydrofolate + H2O = (6R)-10-formyltetrahydrofolate + H(+) [RHEA:23700]
  Function: Catalyzes the oxidation of 5,10-methylenetetrahydrofolate to 5,10-methenyltetrahydrofolate and then the hydrolysis of 5,10-methenyltetrahydrofolate to 10-formyltetrahydrofolate.
  Evidence for the pathway: by sequence model
Member: Serine hydroxymethyltransferase, gene glyA (Dtpsy_2044), UniProt B9MAC8, EC 2.1.2.1
  (6R)-5,10-methylene-5,6,7,8-tetrahydrofolate + glycine + H2O = (6S)-5,6,7,8-tetrahydrofolate + L-serine [RHEA:15481]
  Cofactors: pyridoxal 5'-phosphate
  Location: Cytoplasm
  Evidence for the pathway: by sequence model

Pathway: tetrahydrofolate interconversion (one-carbon metabolism) in Acidovorax ebreus (strain TPSY) (Diaphorobacter sp. (strain TPSY)).
